# References for The Anti-Microbial Pore-forming Peptide. C14R (AMP-C14R) Family (TC 1.D.276)

Mildenberger, V., D. Alpízar-Pedraza, E.M. Martell-Huguet, M. Krämer, G. Bolotnikov, A.J. Otero-Gonzalez, T. Weil, A. Rodriguez-Alfonso, N. Preising, L. Ständker, V. Vogel, B. Spellerberg, A.K. Kissmann, and F. Rosenau. (2024). The Designed Pore-Forming Antimicrobial Peptide C14R Combines Excellent Activity against the Major Opportunistic Human Pathogen with Low Cytotoxicity. Pharmaceuticals (Basel) 17:.